Possible Homo sapiens genes, matched automatically to the figure's text: LYN, CTSL, NLN, ERVK-8, ERVK-10, ERVK-9, ERVK-21, ERVK-18, ERVK-25, ERVK-24, ERVK-19

Caption: (a) Proposed lyn biosynthetic pathway. (b) LynF-catalyzed O-prenylation and the spontaneous Claisen rearrangement of the analog of aestuaramide B.
Paper: The Enzymology of Organic Transformations: A Survey of Name Reactions in Biological Systems**. Chia-I Lin, et al. Angew Chem Int Ed Engl. ;56(13):3446-3489. PMC5477795, F80
Pathway figure: Proposed lyn biosynthetic pathway
